A biosynthetic gene cluster
Organism: Bacteroides fragilis (NCBI taxon 817)
Biosynthetic class: saccharide
Locus: AF285774.2
Annotation: completeness unknown, quality questionable.

Genes, in cluster order
- AAL61888.1 (385 aa, - strand): unknown
- AAL61889.1 (552 aa, - strand): unknown. predicted role: biosynthetic, additional; domain order AMP-binding
- fcl (AAL61890.1; 360 aa, - strand): GDP-4-keto-6-deoxy-D-mannose-3, 5-epimerase-4-reductase. predicted role: biosynthetic, additional; domains RmlD_sub_bind
- gmd (AAL61891.1; 357 aa, - strand): Gmd. predicted role: biosynthetic, additional; domains RmlD_sub_bind, Polysacc_synt_2
- AAL61892.1 (423 aa, + strand): unknown
- AAL61893.1 (267 aa, - strand): unknown
- AAL61894.1 (115 aa, - strand): unknown
- upbY (AAG26461.1; 174 aa, + strand): putative transcriptional regulatory protein
- upbZ (AAG26462.1; 161 aa, + strand): unknown
- wcfT (AAG26463.1; 427 aa, + strand): unknown
- wcfU (AAG26464.1; 239 aa, + strand): putative glucose-1-P-cytidylyltransferase. predicted role: biosynthetic; domains NTP_transf_3
- aepX (AAG26465.1; 433 aa, + strand): putative phosphoenolpyruvate phosphomutase. predicted role: biosynthetic; domains CTP_transf_like, phosphonates, PEP_mutase
- aepY (AAG26466.1; 378 aa, + strand): putative phosphoenolpyruvate decarboxylase. predicted role: biosynthetic; domains TPP_enzyme_N, TPP_enzyme_C
- aepZ (AAG26467.1; 366 aa, + strand): putative 2-aminoethylphosphonate pyruvate aminotransferase. predicted role: biosynthetic; domain order Aminotran_5
- wzx (AAG26468.1; 497 aa, + strand): putative flippase. predicted role: biosynthetic, additional; domains Polysacc_synt
- wcfV (AAG26469.1; 381 aa, + strand): unknown
- wcfW (AAG26470.1; 289 aa, + strand): putative alpha-1,2-fucosyltransferase
- wcfX (AAG26471.1; 350 aa, + strand): putative UDP-glucuronic acid epimerase. predicted role: biosynthetic, additional; domain order NAD_binding_4
- wcfY (AAG26472.1; 440 aa, + strand): putative UDP-glucose dehydrogenase. predicted role: biosynthetic, additional
- wcfZ (AAG26473.1; 340 aa, + strand): putative glycosyltransferase. predicted role: biosynthetic, additional; domains Glycos_transf_2
- wcgQ (AAG26474.1; 348 aa, + strand): putative glycosyltransferase. predicted role: biosynthetic, additional; domains Glycos_transf_2
- wzy (AAG26475.1; 376 aa, + strand): putative polymerase
- wcgR (AAG26476.1; 371 aa, + strand): putative glycosyltransferase. predicted role: biosynthetic, additional; domains Glycos_transf_1
- wcgS (AAG26477.1; 338 aa, + strand): putative dehydratase. predicted role: biosynthetic, additional; domain order NAD_binding_4
- wcgT (AAG26478.1; 376 aa, + strand): putative epimerase. predicted role: biosynthetic, additional; domains Epimerase_2
- wcgU (AAG26479.1; 287 aa, + strand): putative reductase. predicted role: biosynthetic, additional; domains RmlD_sub_bind
- wcgV (AAG26480.1; 403 aa, + strand): putative glycosyltransferase. predicted role: biosynthetic, additional; domains Glycos_transf_1
- wcgW (AAG26481.1; 335 aa, + strand): putative dehydratase. predicted role: biosynthetic, additional; domains RmlD_sub_bind
- wcgX (AAG26482.1; 316 aa, + strand): putative UndPP-QuiNAc-P-transferase. predicted role: biosynthetic, additional; domains Glycos_transf_4
- AAG26483.1 (157 aa, + strand): unknown

References: PMID 11035722

This cluster makes polysaccharide B (MIBiG BGC0001411).

Compounds
- polysaccharide B